# Sarpogrelate (INN)
KEGG drug D08508

## Properties
* Formula: C24H31NO6
* Exact mass: 429.2151
* Mol weight: 429.50

## Efficacy
* Anticoagulant, Platelet aggregation inhibitor, Serotonin 5-HT2 receptor antagonist

## Targets
* HTR2A

## Pathways of the targets
* Calcium signaling pathway (hsa04020)
* Neuroactive ligand-receptor interaction (hsa04080)
* Serotonergic synapse (hsa04726)

## Metabolism
* Enzyme: CYP1A2, CYP2B6, CYP2C9, CYP2C19, CYP2D6, CYP3A4

## Class
* Blood modifier agent
* DG01950  Antithrombotic agent
* DG01712  Antiplatelet agent
* Metabolizing enzyme substrate
* DG01892  CYP1A2 substrate
* DG02919  CYP2B6 substrate
* DG01642  CYP2C9 substrate
* DG01639  CYP2C19 substrate
* DG01644  CYP2D6 substrate
* DG01633  CYP3A/CYP3A4 substrate
* DG02913  CYP3A4 substrate

## Classification
* Drug groups > Blood modifier agent > DG01950  Antithrombotic agent > DG01712  Antiplatelet agent > DG01333  Sarpogrelate
* Drug groups > Metabolizing enzyme substrate > DG01892  CYP1A2 substrate > DG01333  Sarpogrelate
* Drug groups > Metabolizing enzyme substrate > DG02919  CYP2B6 substrate > DG01333  Sarpogrelate
* Drug groups > Metabolizing enzyme substrate > DG01642  CYP2C9 substrate > DG01333  Sarpogrelate
* Drug groups > Metabolizing enzyme substrate > DG01639  CYP2C19 substrate > DG01333  Sarpogrelate
* Drug groups > Metabolizing enzyme substrate > DG01644  CYP2D6 substrate > DG01333  Sarpogrelate
* Drug groups > Metabolizing enzyme substrate > DG01633  CYP3A/CYP3A4 substrate > DG02913  CYP3A4 substrate > DG01333  Sarpogrelate
* Target-based classification of drugs > G Protein-coupled receptors > Rhodopsin family > Serotonin > HTR2A
* Drug metabolizing enzymes and transporters [br08309.html] > Drug metabolizing enzymes

## Comment
* Chemical structure group: DG01333
* Product (DG01333): D01624<JP>

## Cross-references
* CAS: 125926-17-2
* PubChem: 96025193
* LigandBox: D08508
* J-GLOBAL: J379.799F
